Organism: Homo sapiens
Source: DisGeNet, disease

Members (7):
ADORA1, ADORA2A, ADRB1, ALDH2, DMD, GAA, TNF

Category: Ventricular Dysfunction